EC 2.6.1.27: tryptophan transaminase (BRENDA)
Reaction: L-tryptophan + 2-oxoglutarate = (indol-3-yl)pyruvate + L-glutamate
Class: Transferases > Transferring nitrogenous groups > Transaminases
Synonyms: 5-hydroxytryptophan-ketoglutaric transaminase, aminotransferase, tryptophan, hydroxytryptophan aminotransferase, L-phenylalanine-2-oxoglutarate aminotransferase, L-tryptophan aminotransferase, L-tryptophan transaminase, OsTAR1, TAA, TAA1, Tam1, TAR1, tryptophan aminotransferase, vanishing tassel2, vt2
BRENDA pathways: (S)-reticuline biosynthesis; histidine metabolism; phenylalanine metabolism; tryptophan metabolism; tyrosine metabolism
KEGG pathways: Biosynthesis of secondary metabolites; Histidine metabolism; Isoquinoline alkaloid biosynthesis; Novobiocin biosynthesis; Phenylalanine metabolism; Phenylalanine, tyrosine and tryptophan biosynthesis; Tropane, piperidine and pyridine alkaloid biosynthesis; Tryptophan metabolism; Tyrosine metabolism; Ubiquinone and other terpenoid-quinone biosynthesis
MetaCyc pathways: (S)-reticuline biosynthesis I; (S)-reticuline biosynthesis II; 3-(4-hydroxyphenyl)pyruvate biosynthesis; 3-(imidazol-5-yl)lactate salvage; 4-hydroxybenzoate biosynthesis I (eukaryotes); L-histidine degradation IV; L-phenylalanine biosynthesis I; L-phenylalanine degradation II (anaerobic); L-phenylalanine degradation III; L-phenylalanine degradation IV (mammalian, via side chain); L-phenylalanine degradation VI (reductive Stickland reaction); L-tryptophan degradation IV (via indole-3-lactate); L-tryptophan degradation VIII (to tryptophol); L-tryptophan degradation XIII (reductive Stickland reaction); L-tyrosine biosynthesis I; L-tyrosine degradation I; L-tyrosine degradation II; L-tyrosine degradation III; L-tyrosine degradation IV (to 4-methylphenol); L-tyrosine degradation V (reductive Stickland reaction); atromentin biosynthesis; indole-3-acetate biosynthesis II; indole-3-acetate biosynthesis VI (bacteria); rosmarinic acid biosynthesis I; rosmarinic acid biosynthesis II

Protein:
- Sus scrofa, Clostridium sporogenes, Clostridium sporogenes 175, Candida maltosa, Rattus norvegicus, Rhodotorula toruloides, Vigna radiata var. radiata, Rubrivivax benzoatilyticus, Rubrivivax benzoatilyticus JA2, Arabidopsis thaliana, Oryza sativa [George 1968, O'Neil 1968, Bode 1984, Stanley 1984, Lesch 1979, Minatogawa 1976, Truelsen 1972, Kumavath 2010, Won 2011, Abu-Zaitoon 2012]
- 3 isozymes: L-TAT-1 and L-TAT-2 (L-tryptophan aminotransferases), D-TAT (D-tryptophan aminotransferase); Zea mays [Koshiba 1993]
- isolated from the rhizosphere of Festuca octoflora; Bacteria [Frankenberger 1988]
- isolates JN2 and JN3; Leptosphaeria maculans [Leontovycova 2020]
- strain ATCC 12648; Streptomyces griseus [Speedie 1975]
- var. Fengaizhan-1 (FAZ1); Oryza sativa Indica Group [Guo 2020]
- LOC103634861 (F2FB37); Zea mays [Phillips 2011]
- TAA1 (Q9S7N2); Arabidopsis thaliana, Arabidopsis thaliana Col-0 [Narukawa-Nara 2016]
- tam1 (S4UF58); Malassezia furfur, Malassezia furfur CBS 7019 [Preuss 2013]
- TAR1 (Q9LR29), TAA1 (Q9S7N2); Arabidopsis thaliana [He 2011]
- UMAG_01804 (A0A0D1E3F3); Ustilago maydis [Zuther 2008]

Natural substrates and products:
- L-tryptophan + 2-oxoglutarate -> L-glutamate + 3-indole-2-oxopropanoate (by conversion of tryptophan into indolepyruvate, enzyme is involved in pigment biosynthesis. Additionally, substrate 2-oxo-4-methylthiobutanoate links tryptophan deamination to sulfur metabolism; product: L-tryptophan plus 3-indole-2-oxopropanoate may spontaneously form into indole pigments without further enzymatic activity); Ustilago maydis [Zuther 2008]
- L-tryptophan + 2-oxoglutarate -> L-glutamate + 3-indole-2-oxopropanoate (first step in metabolic path for the conversion of L-tryptophan to indolepropionate); Clostridium sporogenes, Clostridium sporogenes 175 [O'Neil 1968]
- L-tryptophan + 2-oxoglutarate -> L-glutamate + 3-indole-2-oxopropanoate (initial step of biosynthetic pathway of the antibiotic indolmycin); Streptomyces griseus [Speedie 1975]
- L-tryptophan + 2-oxoglutarate -> L-glutamate + 3-indole-2-oxopropanoate (role in microbial synthesis of auxins, influence on plant growth and development); Bacteria [Frankenberger 1988]
- L-tryptophan + 2-oxoglutarate <=> (indol-3-yl)pyruvate + L-glutamate; Oryza sativa Indica Group, Arabidopsis thaliana, Arabidopsis thaliana Col-0 [Guo 2020, Narukawa-Nara 2016]

Substrates and products:
- TAA1 can also use Kyn as a substrate in vitro to produce kynurenic acid; Arabidopsis thaliana, Arabidopsis thaliana Col-0 [He 2011]
- no activity with D-phenylalanine and D-glutamic acid; Sus scrofa [George 1968]
- no activity with D-tryptophan; Streptomyces griseus [Speedie 1975]
- no substrates: amine acceptors glyoxylic acid and hydroxypyruvate, amine donors L-phenylalanine, L-alanine, L-glycine, L-serine, L-histidine; Malassezia furfur, Malassezia furfur CBS 7019 [Preuss 2013]
- substrate specificity; Sus scrofa, Candida maltosa, Vigna radiata var. radiata [George 1968, Bode 1984, Truelsen 1972]
- 3-methyltryptophan + 2-oxoglutarate -> 3-(3-methylindole)-2-oxopropanoate + L-glutamate (can also inhibit the enzyme, stereospecific for positions 2 and 3); Streptomyces griseus [Speedie 1975]
- 5-hydroxytryptophan + 2-oxoglutarate -> 3-(5-hydroxyindole)-2-oxopropanoate + L-glutamate; Rattus norvegicus [Minatogawa 1976]
- 5-hydroxytryptophan + 2-oxoglutarate -> 3-(5-hydroxyindole)-2-oxopropanoate + L-glutamate (DL-5-hydroxytryptophan, 62% as effective as L-phenylalanine); Sus scrofa [George 1968]
- 5-hydroxytryptophan + oxaloacetate -> 3-(5-hydroxyindole)-2-oxopropanoate + L-aspartate; Rattus norvegicus [Minatogawa 1976]
- D-tryptophan + 2-oxoglutarate -> L-glutamate + 3-indole-2-oxopropanoate (activity can be due to a different enzyme); Rhodotorula toruloides [Lesch 1979]
- D-tryptophan + pyruvate -> 3-indole-2-oxopropanoate + L-alanine (D-TAT); Zea mays [Koshiba 1993]
- D-tryptophan + pyruvate -> 3-indole-2-oxopropanoate + L-alanine (no activity with oxaloacetate and 2-oxoglutarate as amino group acceptors); Zea mays [Koshiba 1993]
- DL-p-fluorophenylalanine + 2-oxoglutarate -> 3-(4-fluorophenyl)-2-oxopropanoate + L-glutamate (41% as effective as phenylalanine); Sus scrofa [George 1968]
- L-3,4-dihydroxyphenylalanine + 2-oxoglutarate -> 3-(3,4-dihydroxyphenyl)-2-oxopropanoate + L-glutamate (46% as effective as L-phenylalanine); Sus scrofa [George 1968]
- L-aspartate + 2-oxoglutarate -> oxaloacetate + L-glutamate; Rattus norvegicus [Minatogawa 1976]
- L-aspartate + oxaloacetate -> oxaloacetate + L-aspartate; Rattus norvegicus [Minatogawa 1976]
- L-aspartate + phenylpyruvate <=> 2-oxosuccinic acid + L-phenylalanine (10% as effective as L-glutamate); Sus scrofa [George 1968]
- L-histidine + 2-oxoglutarate -> 3-(1H-imidazol-4-yl)-2-oxopropanoate + L-glutamate (35% as effective as L-phenylalanine); Sus scrofa [George 1968]
- L-phenylalanine + 2-oxoglutarate -> L-glutamate + phenylpyruvate; Streptomyces griseus, Clostridium sporogenes, Clostridium sporogenes 175, Rattus norvegicus [Speedie 1975, O'Neil 1968, Minatogawa 1976]
- L-phenylalanine + 2-oxoglutarate <=> L-glutamate + phenylpyruvate; Sus scrofa [George 1968]
- L-phenylalanine + 2-oxosuccinic acid <=> phenylpyruvate + L-aspartate (70% as effective as 2-oxoglutarate); Sus scrofa [George 1968]
- L-phenylalanine + oxaloacetate -> phenylpyruvate + L-aspartate; Rattus norvegicus [Minatogawa 1976]
- L-tryptophan + 2-oxoglutarate -> (indol-3-yl)pyruvate + L-glutamate; Malassezia furfur, Malassezia furfur CBS 7019 [Preuss 2013]
- L-tryptophan + 2-oxoglutarate -> L-glutamate + 3-indole-2-oxopropanoate; Streptomyces griseus, Clostridium sporogenes, Clostridium sporogenes 175, Candida maltosa, Rattus norvegicus, Rhodotorula toruloides, Rubrivivax benzoatilyticus, Rubrivivax benzoatilyticus JA2 [Speedie 1975, O'Neil 1968, Bode 1984, Stanley 1984, Lesch 1979, Minatogawa 1976, Kumavath 2010]
- L-tryptophan + 2-oxoglutarate -> L-glutamate + 3-indole-2-oxopropanoate (2-oxoglutarate is more effective than pyruvate, oxaloacetate and glyoxylate); Zea mays [Koshiba 1993]
- L-tryptophan + 2-oxoglutarate -> L-glutamate + 3-indole-2-oxopropanoate (52% of the activity with L-phenylalanine); Sus scrofa [George 1968]
- L-tryptophan + 2-oxoglutarate -> L-glutamate + 3-indole-2-oxopropanoate (product: i.e. indole-3-pyruvate); Vigna radiata var. radiata [Truelsen 1972]
- L-tryptophan + 2-oxoglutarate -> L-glutamate + 3-indole-2-oxopropanoate (specific for the substrates; product: i.e. indole-3-pyruvate); Bacteria [Frankenberger 1988]
- L-tryptophan + 2-oxomethylthiobutanoate -> (indol-3-yl)pyruvate + 2-aminomethylthiobutanoate (113% of the activity of 2-oxoglutarate as amine acceptor); Malassezia furfur, Malassezia furfur CBS 7019 [Preuss 2013]
- L-tryptophan + glyoxylate -> 3-indole-2-oxopropanoate + glycine (isozymes L-TAT-1 and L-TAT-2); Zea mays [Koshiba 1993]
- L-tryptophan + oxaloacetate -> 3-indole-2-oxopropanoate + L-aspartate; Rattus norvegicus [Minatogawa 1976]
- L-tryptophan + oxaloacetate -> 3-indole-2-oxopropanoate + L-aspartate (isozymes L-TAT-1 and L-TAT-2); Zea mays [Koshiba 1993]
- L-tryptophan + phenylpyruvate -> (indol-3-yl)pyruvate + L-phenylalanine (93% of the activity of 2-oxoglutarate as amine acceptor); Malassezia furfur, Malassezia furfur CBS 7019 [Preuss 2013]
- L-tyrosine + 2-oxoglutarate -> L-glutamate + 3-(4-hydroxyphenyl)-2-oxopropanoate; Streptomyces griseus, Clostridium sporogenes, Clostridium sporogenes 175, Rattus norvegicus [Speedie 1975, O'Neil 1968, Minatogawa 1976]
- L-tyrosine + 2-oxoglutarate -> L-glutamate + 3-(4-hydroxyphenyl)-2-oxopropanoate (49% of the activity with L-phenylalanine); Sus scrofa [George 1968]
- L-tyrosine + oxaloacetate -> 3-(4-hydroxyphenyl)-2-oxopropanoate + L-aspartate; Rattus norvegicus [Minatogawa 1976]

Cofactors:
- pyridoxal 5'-phosphate; Streptomyces griseus, Bacteria, Rubrivivax benzoatilyticus, Oryza sativa Indica Group, Arabidopsis thaliana [Speedie 1975, Frankenberger 1988, Kumavath 2010, Guo 2020, Narukawa-Nara 2016]
- pyridoxal 5'-phosphate (Km: 0.00218 mM); Clostridium sporogenes [O'Neil 1968]
- pyridoxal 5'-phosphate (activity is highly dependent on the cofactor and increases in presence of additional cofactor); Malassezia furfur [Preuss 2013]
- pyridoxal 5'-phosphate (pyridoxamine 5'-phosphate and pyridoxal phosphate are effective in partially restoring the apoenzyme activity and in stimulating the holoenzyme pyridoxamine phosphate, pyridoxamine phosphate is somewhat more effective than pyridoxal phosphate); Sus scrofa [George 1968]
- pyridoxal 5'-phosphate (required for full activation); Clostridium sporogenes, Zea mays [O'Neil 1968, Koshiba 1993]
- pyridoxamine 5'-phosphate (activates); Clostridium sporogenes [O'Neil 1968]
- pyridoxamine 5'-phosphate (pyridoxamine 5'-phosphate and pyridoxal phosphate are effective in partially restoring the apoenzyme activity and in stimulating the holoenzyme pyridoxamine phosphate, pyridoxamine phosphate is somewhat more effective than pyridoxal phosphate); Sus scrofa [George 1968]

Activators (+):
- high salt concentrations activate; Clostridium sporogenes [O'Neil 1968]
- no activation by: pyridoxine, pyridoxal, pyridoxamine; Sus scrofa, Clostridium sporogenes [George 1968, O'Neil 1968]
- 2-mercaptoethanol (preincubation, activates); Sus scrofa [George 1968]
- phosphate (maximal activity in presence of phosphate buffer, in absence reaction proceeds at 50% of that observed in optimal phosphate concentration); Sus scrofa [George 1968]

Inhibitors (-):
- aminooxy-naphthylpropionic acid and derivatives are inhibitors of auxin biosynthesis targeting L-tryptophan aminotransferase, structure-activity relationships, overview. Synthesis of potential inhibitors and docking simulation analysis including KOK1169/AONP. The developed compounds constitute a class of inhibitors of TAA1, designated as pyruvamine; Arabidopsis thaliana [Narukawa-Nara 2016]
- not affected by metal chelators and high concentration of ammonium sulfate; reduced activity in cacodylate, Tris and borate buffers; Sus scrofa [George 1968]
- 2-(aminooxy)-3-(naphthalen-2-yl)propanoic acid (KOK1169/AONP, the compound is an improved, that is more specific for TAA1 than for other enzymes, such as phenylalanine ammonia-lyase. KOK1169 inhibits TAA1 in a competitive manner); Arabidopsis thaliana [Narukawa-Nara 2016]
- 3-Methyltryptophan (can also act as substrate); Streptomyces griseus [Speedie 1975]
- 4-Fluorophenylalanine (32 mM, 50% inhibition); Sus scrofa [George 1968]
- aminooxy-naphthylpropionic acid (AOPP); Arabidopsis thaliana [Narukawa-Nara 2016]
- Aminooxyacetate; Malassezia furfur [Preuss 2013]
- cycloserine; Malassezia furfur [Preuss 2013]
- L-alpha-(2-aminoethoxyvinyl)glycine (AVG, a typical ACS inhibitor); Arabidopsis thaliana [Narukawa-Nara 2016]
- L-glutamate (inhibits activity towards tryptophan); Rattus norvegicus [Minatogawa 1976]
- L-kynurenine (a competitive inhibitor of TAA1/TARs); Arabidopsis thaliana [Narukawa-Nara 2016]
- L-kynurenine (a competitive inhibitor of aminotransferase); Oryza sativa Indica Group [Guo 2020]
- L-kynurenine (competitively inhibits TAA1/TAR activity, and Kyn treatment mimicks the loss of TAA1/TAR functions; competitively inhibits TAA1/TAR activity, and Kyn treatment mimicks the loss of TAA1/TAR functions); Arabidopsis thaliana [He 2011]
- p-chloromercuribenzoate (no inhibition); Streptomyces griseus [Speedie 1975]
- p-chloromercuribenzoate (reduced by preincubation with L-phenylalanine and pyridoxal phosphate and reversed by a subsequent preincubation with 2-mercaptoethanol); Sus scrofa [George 1968]

Ki:
- inhibition kinetic analysis; Arabidopsis thaliana [Narukawa-Nara 2016]
- 0.0000768 mM for 2-(aminooxy)-3-(naphthalen-2-yl)propanoic acid (pH 8.5, 35°C, recombinant enzyme); Arabidopsis thaliana [Narukawa-Nara 2016]
- 0.0003504 mM for aminooxy-naphthylpropionic acid (pH 8.5, 35°C, recombinant enzyme); Arabidopsis thaliana [Narukawa-Nara 2016]
- 0.0086 mM for L-alpha-(2-aminoethoxyvinyl)glycine (pH 8.5, 35°C, recombinant enzyme); Arabidopsis thaliana [Narukawa-Nara 2016]
- 0.01152 mM for L-kynurenine (pH and temperature not specified in the publication); Arabidopsis thaliana [He 2011]

IC50:
- 0.8 mM for Aminooxyacetate (pH 8.0, 42°C); Malassezia furfur [Preuss 2013]
- 86 mM for cycloserine (pH 8.0, 42°C); Malassezia furfur [Preuss 2013]

KM:
- 0.158 mM for 2-oxoglutarate (cosubstrate phenylalanine , pH 8.4, 22°C approximately); Clostridium sporogenes [O'Neil 1968]
- 0.74 mM for 2-oxoglutarate (cosubstrate phenylalanine, pH 8.0, 37°C); Sus scrofa [George 1968]
- 1.22 mM for L-tryptophan (pH 8.0, 40°C); Bacteria [Frankenberger 1988]
- 15 mM for L-tryptophan (pH 8.0, 37°C); Sus scrofa [George 1968]
- 2.68 mM for L-tryptophan (cosubstrate tryptophan, pH 8.4, 22°C approximately); Clostridium sporogenes [O'Neil 1968]
- 2.9 mM for 2-oxoglutarate (pH 8.0, 42°C); Malassezia furfur [Preuss 2013]
- 3.8 mM for L-tyrosine (pH 8.0, 37°C); Sus scrofa [George 1968]
- 50 mM for L-phenylalanine (pH 8.0, 37°C); Sus scrofa [George 1968]
- 6 mM for L-3,4-dihydroxyphenylalanine (pH 8.0, 37°C); Sus scrofa [George 1968]
- 7 mM for 4-Fluorophenylalanine (pH 8.0, 37°C); Sus scrofa [George 1968]
- 7 mM for L-tryptophan (pH 8.0, 42°C); Malassezia furfur [Preuss 2013]

Specific activity:
- 23.6 µmol/min/mg (partially purified enzyme); Clostridium sporogenes [O'Neil 1968]
- 7.04 µmol/min/mg (reverse reaction, purified enzyme); Sus scrofa [George 1968]

Function:
- evolution (related enzymes TSG1 and OsTAR1, but not OsTARL1 and OsTARL2, display marked aminotransferase activity suggesting that OsTARL1 and OsTARL2 have lost their aminotransferase activity and play other roles, with only TSG1 and OsTAR1 functioning as aminotransferases during auxin biosynthesis in rice. Possible gene redundancy in the rice tryptophan aminotransferase family. The subcellular localization is identified as the endoplasmic reticulum, while phylogenetic analysis reveals functional divergence of TSG1 and OsTAR1 from OsTARL1 and OsTARL2. TSG1 dominates the tryptophan aminotransferase family, playing a prominent role in local auxin biosynthesis in rice); Oryza sativa Indica Group [Guo 2020]
- malfunction (phenotypes observed in taa mutants, including root resistance to ethylene treatment, altered shade avoidance responses, and root resistance to naphthylphthalamic acid treatments, are phenocopied by inactivating certain combinations of YUC genes. Synergistic effects between yuc and known auxin mutants are observed when TAA genes are inactivated in the known auxin mutant backgrounds. Overexpression of YUC1 in taa1/sav3 partially rescues the shade avoidance defects. Using a genetic analysis it is shown that YUC and TAA genes are in the same auxin biosynthesis pathway, with YUCs downstream of TAAs); Arabidopsis thaliana [Won 2011]
- malfunction (the rice tillering and small grain 1 (tsg1) mutant, which has more tillers but a smaller panicle and grain size resulting from a reduction in endogenous auxin. TSG1 encodes a tryptophan aminotransferase that is allelic to the FISH BONE (FIB) gene. The tsg1 mutant shows hypersensitivity to indole-3-acetic acid and the competitive inhibitor of aminotransferase, L-kynurenine. TSG1 knockout results in an increased tiller number but reduction in grain number and size, and decrease in height. Deletion of the TSG1 homologues OsTAR1 (UniProt ID Q0DKE8), OsTARL1, and OsTARL2 causes no obvious changes, although the phenotype of the TSG1/OsTAR1 double mutant is intensified and infertile, suggesting gene redundancy in the rice tryptophan aminotransferase family. In line with the role of TSG1 in regulating cell development, relative expression levels of cell cycle-related genes and genes encoding expansin proteins, which affect cell expansion, are significantly downregulated in spikelets of the tsg1 mutant); Oryza sativa Indica Group [Guo 2020]
- malfunction (vt2 mutants have dramatic effects on vegetative and reproductive development. vt2 mutants share many similarities with sparse inflorescence1 (spi1) mutants in maize. both spi1 and vt2 single mutants exhibit a reduction in free auxin levels, but the spi1 vt2 double mutants do not have a further reduction compared with vt2 single mutants); Zea mays [Phillips 2011]
- metabolism (expression of indole-3-pyruvate decarboxylase LmIPDC2, tryptophan aminotransferase LmTAM1 and nitrilase LmNIT1 genes is mainly upregulated after adding tryptophan and correlated with IAA production, suggesting that these genes are the key components of auxin biosynthesis in Leptosphaeria maculans. Tryptamine acts as a potent inducer of IAA production, though a pathway independent of LmIPDC2/LmTAM1 may be involved. Analysis of the biosynthetic pathways in the fungus, overview); Leptosphaeria maculans [Leontovycova 2020]
- physiological function (enzyme TSG1 dominates the tryptophan aminotransferase family, playing a prominent role in local auxin biosynthesis in rice, TSG1 thus affects auxin signaling and transport. Auxin is a crucial phytohormone, underlying multiple aspects of plant growth and development. TSG1 contributes to localized cell proliferation and cell expansion); Oryza sativa Indica Group [Guo 2020]
- physiological function (it is hypothesized that indole-3-acetic acid production in developing rice grains is controlled via expression of OsTAR1, OsYUC9, OsYUC11); Oryza sativa [Abu-Zaitoon 2012]
- physiological function (the enzyme influences the auxin metabolisms in the fungus and in host plants, e.g. Brassica napus); Leptosphaeria maculans [Leontovycova 2020]

Expression:
- up-regulated (increase in indole-3-acetic acid content is strongly correlated with the expression of putative IAA biosynthesis genes, OsYUC9, OsYUC11 and OsTAR1, measured by quantitative reverse transcriptase polymerase chain reaction); Oryza sativa [Abu-Zaitoon 2012]
- up-regulated (the enzyme expression is upregulated by tryptophan); Leptosphaeria maculans [Leontovycova 2020]

Localisation:
- no activity in mitochondria; Rattus norvegicus [Minatogawa 1976]
- cytosol; Rattus norvegicus, Vigna radiata var. radiata [Stanley 1984, Truelsen 1972]
- cytosol (also synaptosomal cytosol); Rattus norvegicus [Minatogawa 1976]
- endoplasmic reticulum membrane; Oryza sativa Indica Group [Guo 2020]
- particle-bound (no sucess in solubilization of the enzyme from the particles); Rhodotorula toruloides [Lesch 1979]
- synaptosome (cytosol); Rattus norvegicus [Minatogawa 1976]

Source tissue:
- brain; Rattus norvegicus [Minatogawa 1976]
- brain (cortex); Sus scrofa [George 1968]
- brain cortex; Sus scrofa [George 1968]
- coleoptile; Zea mays [Koshiba 1993]
- endosperm; Oryza sativa [Abu-Zaitoon 2012]
- internode; Oryza sativa Indica Group [Guo 2020]
- leaf; Vigna radiata var. radiata, Oryza sativa Indica Group [Truelsen 1972, Guo 2020]
- liver; Rattus norvegicus [Stanley 1984]
- mycelium; Leptosphaeria maculans [Leontovycova 2020]
- panicle; Oryza sativa Indica Group [Guo 2020]
- root; Vigna radiata var. radiata, Oryza sativa Indica Group [Truelsen 1972, Guo 2020]
- seedling; Vigna radiata var. radiata, Arabidopsis thaliana [Truelsen 1972, Narukawa-Nara 2016]
- shoot; Oryza sativa Indica Group [Guo 2020]

Variants:
- an auxin-defective mutant, tillering and small grain 1 (tsg1), displays an increased number of tillers but reduced panicle and grain size due to mutation of TSG1, which encodes a tryptophan aminotransferase. TSG1 is allelic to the previously identified FISH BONE (FIB) gene, loss-of-function which results in pleiotropic abnormal phenotypes. The TSG1 gene, an F2 population derived from a cross between the tsg1 mutant line and japonica rice variety Zhonghua-11 (ZH11), is obtained using the map-based cloning approach. The TSG1 locus is originally mapped to the long arm of chromosome 1 between marker loci G01856 and G011812 using 636 homozygous F2 plants then subsequently fine-mapped to a 26-kb region between marker loci G011422 and G011436, which contains two open reading frames (ORFs), LOC_Os01g07490 and LOC_Os01g07500. Knockout of TSG1 using clustered regularly interspaced short palindromic repeats (CRISPR)/CRISPR-associated protein 9 (Cas9) genome editing in ZH11-produced plants reveal a phenotype similar to that of the natural tsg1 mutant. Phenotypes, overview; Oryza sativa Indica Group [Guo 2020]
- in isoform tam1 deletion mutant, pigment production is severely affected, and mutants produced fewer pigment compounds than the wild type; Ustilago maydis [Zuther 2008]

Subunits:
- x * 50000, SDS-PAGE, x * 52500, calculated; Malassezia furfur [Preuss 2013]

Molecular weight:
- 45000 Da (isozyme form L-TAT-2, gel filtration); Zea mays [Koshiba 1993]
- 50000 Da; Malassezia furfur [Preuss 2013]
- 52500 Da; Malassezia furfur [Preuss 2013]
- 55000 Da; Rattus norvegicus [Minatogawa 1976]
- 55000 Da (D-TAT, gel filtration); Zea mays [Koshiba 1993]
- 80000 Da (isozyme form L-TAT-1, gel filtration); Zea mays [Koshiba 1993]
- 97000 Da (sucrose density gradient centrifugation); Clostridium sporogenes [O'Neil 1968]

pH optimum:
- 8; Bacteria, Rattus norvegicus, Malassezia furfur [Frankenberger 1988, Minatogawa 1976, Preuss 2013]
- 8 (assay at); Sus scrofa [George 1968]
- 8-9 (isozymes L-TAT-1, L-TAT-2, D-TAT); Zea mays [Koshiba 1993]
- 8-9 (phenylalanine); Sus scrofa [George 1968]
- 8.4; Clostridium sporogenes [O'Neil 1968]
- 8.5 (assay at); Arabidopsis thaliana [Narukawa-Nara 2016]

pH range:
- 7-9.3 (pH 7.0: about 55% of activity maximum, pH 9.3: about 60% of activity maximum); Clostridium sporogenes [O'Neil 1968]

Temperature optimum:
- 22 °C (assay at); Clostridium sporogenes [O'Neil 1968]
- 30 °C (D-TAT); Zea mays [Koshiba 1993]
- 35 °C (assay at); Arabidopsis thaliana [Narukawa-Nara 2016]
- 37 °C (assay at); Sus scrofa [George 1968]
- 40 °C; Bacteria, Malassezia furfur [Frankenberger 1988, Preuss 2013]
- 50-60 °C (both L-TAT isozymes); Zea mays [Koshiba 1993]
- 55 °C (assay at); Arabidopsis thaliana [He 2011]

pI:
- 6.2; Rattus norvegicus [Minatogawa 1976]

Thermal stability:
- 10 °C (12 h, complete loss of activity); Streptomyces griseus [Speedie 1975]

Stability:
- low buffer concentrations: loss of activity; Clostridium sporogenes [O'Neil 1968]
- unstable upon freezing and thawing; Clostridium sporogenes [O'Neil 1968]

Storage:
- -20°C, 0.40 M potassium phosphate buffer, pH 8.0, highly purified enzyme stable for at least 2 weeks; Sus scrofa [George 1968]
- -20°C, 100fold purified enzyme, 0.4 M potassium phosphate, pH 8.0, stable for at least 9 months; Sus scrofa [George 1968]
- -20°C, best stored by freezing the crude cell-free extract with 10% glycerol or by freezing the 45-60% ammonium sulfate precipitate in a phosphate buffer solution; Streptomyces griseus [Speedie 1975]
- 0°C, partially purified enzyme, stable for at least 48 h; Clostridium sporogenes [O'Neil 1968]
- 4°C, H2O, stable for around 1 week; Malassezia furfur [Preuss 2013]

Cloning:
- DNA and amino acid sequence determination and analysis, enzyme expression analysis; Leptosphaeria maculans [Leontovycova 2020]
- expressed in Escherichia coli; Arabidopsis thaliana [He 2011]
- expression in Escherichia coli; Malassezia furfur [Preuss 2013]
- gene TSG1 or FIB, DNA and amino acid sequence determination and analysis, genetic complementation is carried out in which a DNA fragment from the wild-type FAZ1 containing the putative promoter region, the entire ORF, and the 3'-untranslated region of TSG1 is introduced into the tsg1 mutant via Agrobacterium tumefaciens-mediated transformation, all transgenic lines harboring the full-length TSG1 transgene display wild-type phenotype. Expression patterns of TSG1 are determined using quantitative real-time PCR and transgenic plants expressing GUS fusion protein driven by the TSG1 promoter; Oryza sativa Indica Group [Guo 2020]
- recombinant enzyme expression in Escherichia coli; Arabidopsis thaliana [Narukawa-Nara 2016]

Purification:
- 28fold; Vigna radiata var. radiata [Truelsen 1972]
- 35fold; Bacteria [Frankenberger 1988]
- about 900fold; Sus scrofa [George 1968]
- partial, 200fold; Clostridium sporogenes [O'Neil 1968]
- partial, 3 isozymes: L-TAT-1 and L-TAT-2 (L-tryptophan aminotransferases), and D-TAT (D-tryptophan aminotransferase); Zea mays [Koshiba 1993]
- partial, 3fold; Streptomyces griseus [Speedie 1975]
- recombinant enzyme from Escherichia coli; Arabidopsis thaliana [Narukawa-Nara 2016]

Names used:
- FIB; Oryza sativa Indica Group [Guo 2020]
- L-tryptophan aminotransferase; Arabidopsis thaliana [Narukawa-Nara 2016]
- L-tryptophan-pyruvate aminotransferase 1 (UniProt); Arabidopsis thaliana [Narukawa-Nara 2016]
- LmTAM1; Leptosphaeria maculans [Leontovycova 2020]
- OsTAR1; Oryza sativa [Abu-Zaitoon 2012]
- protein FIB; Oryza sativa Indica Group [Guo 2020]
- protein FISH BONE; Oryza sativa Indica Group [Guo 2020]
- TAA; Arabidopsis thaliana [Won 2011]
- TAA1; Arabidopsis thaliana, Zea mays [He 2011, Phillips 2011, Narukawa-Nara 2016]
- Tam1; Ustilago maydis, Malassezia furfur [Zuther 2008, Preuss 2013]
- TAR1; Arabidopsis thaliana [He 2011]
- TAR2; Oryza sativa Indica Group [Guo 2020]
- Trp-dependent aminotransferase; Oryza sativa Indica Group [Guo 2020]
- tryptophan aminotransferase; Rubrivivax benzoatilyticus, Oryza sativa Indica Group, Leptosphaeria maculans [Kumavath 2010, Guo 2020, Leontovycova 2020]
- tryptophan aminotransferase of Arabidopsis 1; Arabidopsis thaliana [Narukawa-Nara 2016]
- TSG1; Oryza sativa Indica Group [Guo 2020]
- vanishing tassel2; Zea mays [Phillips 2011]
- vt2; Zea mays [Phillips 2011]

References:
[Speedie 1975] Speedie, M.K.; Hornemann, U.; Floss, H.G. Isolation and characterization of tryptophan transaminase and indolepyruvate C-methyltransferase. Enzymes involved in indolmycin biosynthesis in Streptomyces griseus (1975), J. Biol. Chem., 250, 7819-7825.
[George 1968] George, H.; Gabay, S. Brain aromatic aminotransferase. I. Purification and some properties of pig brain L-phenylalanine-2-oxoglutarate aminotransferase (1968), Biochim. Biophys. Acta, 167, 555-566.
[O'Neil 1968] O'Neil, S.R.; DeMoss, R.D. Tryptophan transaminase from Clostridium sporogenes (1968), Arch. Biochem. Biophys., 127, 361-369.
[Koshiba 1993] Koshiba, T.; Mito, N.; Miyakado, M. L- And D-tryptophan aminotransferases from maize coleoptiles (1993), J. Plant Res., 106, 25-29.
[Frankenberger 1988] Frankenberger, W.T.Jr.; Poth, M. L-Tryptophan transaminase of a bacterium isolated from the rhizosphere of Festuca octoflora (Graminae) (1988), Soil Biol. Biochem., 20, 299-304.
[Bode 1984] Bode, R.; Birnbaum, D. Characterization of three tryptophan aminotransferases from Candida maltosa (1984), Prog. Tryptophan Serotonin Res. Proc. -Meet. Int. Study Group Tryptophan Res. ISTRY (Schlossberger, H. G. , ed. ) 4th, Meeting Date1983, de Gruyter, Berlin, 769-772.
[Stanley 1984] Stanley, J.; Nicholas, A.; Thompson, I.; Pogson, C. Tryptophan aminotransferase activity in rat liver (1984), Prog. Tryptophan Serotonin Res. , Proc. -Meet. Int. Study Group Tryptophan Res. ISTRY (Schlossberger, H. G. , ed. ) 4th, Meeting Date1983, de Gruyter, Berlin, 665-668.
[Lesch 1979] Lesch, T.; Bode, R.; Birnbaum, D. Transamination of L- and D-tryptophan by a soluble and a particle-bound enzyme fraction of Rhodosporidium toruloides (1979), Biochem. Physiol. Pflanz., 174, 546-554.
[Minatogawa 1976] Minatogawa, Y.; Noguchi, T.; Kido, R. Purification, characteriaztion and identification of tryptophan aminotransferase from rat brain (1976), J. Neurochem., 27, 1097-1101.
[Truelsen 1972] Truelsen, T.A. Indole-3-pyruvic acid as an intermediate in the conversion of tryptophan to indole-3-acetic acid. I. Characterization of tryptophan transaminase from mung bean seedlings (1972), Physiol. Plant., 26, 289-295.
[Zuther 2008] Zuther, K.; Mayser, P.; Hettwer, U.; Wu, W.; Spiteller, P.; Kindler, B.L.; Karlovsky, P.; Basse, C.W.; Schirawski, J. The tryptophan aminotransferase Tam1 catalyses the single biosynthetic step for tryptophan-dependent pigment synthesis in Ustilago maydis (2008), Mol. Microbiol., 68, 152-172.
[Kumavath 2010] Kumavath, R.N.; Ramana, C.V.; Sasikala, C. L-Tryptophan catabolism by Rubrivivax benzoatilyticus JA2 occurs through indole 3-pyruvic acid pathway (2010), Biodegradation, 21, 825-832.
[He 2011] He, W.; Brumos, J.; Li, H.; Ji, Y.; Ke, M.; Gong, X.; Zeng, Q.; Li, W.; Zhang, X.; An, F.; Wen, X.; Li, P.; Chu, J.; Sun, X.; Yan, C.; Yan, N.; Xie, D.Y.; Raikhel, N.; Yang, Z.; Stepanova, A.N.; Alonso, J.M.; Guo, H. A small-molecule screen identifies L-kynurenine as a competitive inhibitor of TAA1/TAR activity in ethylene-directed auxin biosynthesis and root growth in Arabidopsis (2011), Plant Cell, 23, 3944-3960.
[Phillips 2011] Phillips, K.; Skirpan, A.; Liu, X.; Christensen, A.; Slewinski, T.; Hudson, C.; Barazesh, S.; Cohen, J.; Malcomber, S.; McSteen, P. Vanishing tassel2 encodes a grass-specific tryptophan aminotransferase required for vegetative and reproductive development in maize (2011), Plant Cell, 23, 550-566.
[Won 2011] Won, C.; Shen, X.; Mashiguchi, K.; Zheng, Z.; Dai, X.; Cheng, Y.; Kasahara, H.; Kamiya, Y.; Chory, J.; Zhao, Y. Conversion of tryptophan to indole-3-acetic acid by TRYPTOPHAN AMINOTRANSFERASES OF ARABIDOPSIS and YUCCAs in Arabidopsis (2011), Proc. Natl. Acad. Sci. USA, 108, 18518-18523.
[Abu-Zaitoon 2012] Abu-Zaitoon, Y.M.; Bennett, K.; Normanly, J.; Nonhebel, H.M. A large increase in IAA during development of rice grains correlates with the expression of tryptophan aminotransferase OsTAR1 and a grain-specific YUCCA (2012), Physiol. Plant., 146, 487-499.
[Preuss 2013] Preuss, J.; Hort, W.; Lang, S.; Netsch, A.; Rahlfs, S.; Lochnit, G.; Jortzik, E.; Becker, K.; Mayser, P.A. Characterization of tryptophan aminotransferase 1 of Malassezia furfur, the key enzyme in the production of indolic compounds by M.furfur (2013), Exp. Dermatol., 22, 736-741.
[Guo 2020] Guo, T.; Chen, K.; Dong, N.Q.; Ye, W.W.; Shan, J.X.; Lin, H.X. Tillering and small grain 1 dominates the tryptophan aminotransferase family required for local auxin biosynthesis in rice (2020), J. Integr. Plant Biol., 62, 581-600 .
[Narukawa-Nara 2016] Narukawa-Nara, M.; Nakamura, A.; Kikuzato, K.; Kakei, Y.; Sato, A.; Mitani, Y.; Yamasaki-Kokudo, Y.; Ishii, T.; Hayashi, K.; Asami, T.; Ogura, T.; Yoshida, S.; Fujioka, S.; Kamakura, T.; Kawatsu, T.; Tachikawa, M.; Soeno, K.; Shimada, Y. Aminooxy-naphthylpropionic acid and its derivatives are inhibitors of auxin biosynthesis targeting l-tryptophan aminotransferase structure-activity relationships (2016), Plant J., 87, 245-257 .
[Leontovycova 2020] Leontovycova, H.; Trda, L.; Dobrev, P.; Sasek, V.; Gay, E.; Balesdent, M.; Burketova, L. Auxin biosynthesis in the phytopathogenic fungus Leptosphaeria maculans is associated with enhanced transcription of indole-3-pyruvate decarboxylase LmIPDC2 and tryptophan aminotransferase LmTAM1 (2020), Res. Microbiol., 171, 174-184 .